Organism: Homo sapiens

Ligands in cell-cell communication lists:
- BMP3 (Bone morphogenetic protein 3): listed by OmniPath ligrecextra; inhibition
- CHRD (Chordin): listed by OmniPath ligrecextra; inhibition
- GREM1 (Gremlin-1): listed by OmniPath ligrecextra; inhibition
- GREM2 (Gremlin-2): listed by OmniPath ligrecextra; inhibition
- LEFTY1 (Left-right determination factor 1): listed by OmniPath ligrecextra; inhibition
- LEFTY2 (Left-right determination factor 2): listed by OmniPath ligrecextra; inhibition
- NBL1 (Neuroblastoma suppressor of tumorigenicity 1): listed by OmniPath ligrecextra; inhibition
- NOG (Noggin): listed by OmniPath ligrecextra; inhibition

Receptor: GDF6
Protein name: Growth/differentiation factor 6